SART3: innate immunity interactions
Curated in InnateDB. Organism: Homo sapiens.

BMI1 interacts with SART3 (physical association). coimmunoprecipitation, epithelial cell, prostate gland, PMID 24457600; affinity chromatography technology, PMID 24457600
RNF2 interacts with SART3 (physical association). anti bait coimmunoprecipitation, epithelial cell, prostate gland, PMID 24457600; affinity chromatography technology, PMID 24457600
SART3 interacts with Stat3 (physical association). pull down, epithelial cell, embryonic kidney cell line, PMID 24013128